EC 1.1.1.438: cis-4-hydroxycyclohexanecarboxylate dehydrogenase (BRENDA)
Synonyms: chcB2, NADώ-dependent cis-4-hydroxyCHCA dehydrogenase